SLC1A2: pathway-derived functional interactions
Reactome functional interaction network. Organism: Homo sapiens.

SLC1A2 is inhibited by (-) [inhibition] ARL6IP5.